Automatic matches of the figure's words to Homo sapiens gene names (unchecked): NTS, GNAT3, GNAT2, GNAI3, GNAI1, GNAO1, GNAT1, GNAZ, GNAI2

Caption: Vagal afferent pathway for nausea and emesis. NTS = nucleus of the solitary tract. Brain areas potentially involved in nausea are included, such as the insular cortex and amygdala, but other regions potentially play role (; ; ; ; ).
Paper: Measuring the nausea-to-emesis continuum in non-human animals: Refocusing on gastrointestinal vagal signaling. Charles C. Horn. Exp Brain Res. ;232(8):2471-2481. PMC4112147, F2
Pathway figure: Vagal afferent pathway for nausea and emesis
